pkc-catalyzed phosphorylation of inhibitory phosphoprotein of myosin phosphatase
Signed pathway graph from BioCarta. Organism: Homo sapiens.

- PIP2 activates or gives rise to (+) IP3; DAG
- IP3 activates or gives rise to (+) Ca2+
- Ca2+ activates or gives rise to (+) PKC
- CaM/Ca ++ is a complex of CaM, Ca2+
- CaM/Ca ++ activates or gives rise to (+) MYLK
- MYLK activates or gives rise to (+) MYL2
- GF109203X activates or gives rise to (+) PKC
- CPI-17 Activating Receptor Ligand/GPCR/G-alpha-q/G-gamma/G-beta/G12/13-alpha/G-beta/G- is a complex of GPCR/G-alpha-q/G-gamma/G-beta/G-alpha12/13/G-beta/G-gamma, CPI-17 activating receptor ligand
- CPI-17 Activating Receptor Ligand/GPCR/G-alpha-q/G-gamma/G-beta/G12/13-alpha/G-beta/G- activates or gives rise to (+) Rho GEFs; PLCB1
- PLCB1 activates or gives rise to (+) DAG
- DAG activates or gives rise to (+) PKC
- Rho GEFs activates or gives rise to (+) ARHGAP5
- ARHGAP5 activates or gives rise to (+) PKN1; ROCK1
- PKN1 activates or gives rise to (+) PPP1R14A
- PMA activates or gives rise to (+) PKC
- PKC activates or gives rise to (+) PPP1R14A
- Y-27632 activates or gives rise to (+) ROCK1
- ROCK1 activates or gives rise to (+) PPP1R14A; PPP1R12B; MYL2
- PPP1R14A activates or gives rise to (+) PPP1R12B
- PPP1R12B activates or gives rise to (+) MYL2
- MYL2 promotes (+) secretion (process)

Genes (10): ARHGAP5, CALM3, MYL2, MYLK, PKN1, PLCB1, PPP1R12B, PPP1R14A, PRRT2, ROCK1